Left side:
- 2-hydroxyoctadecanoyl-CoA [2-hydroxystearoyl-CoA(4−)]: CHEBI:74116; formula C39H66N7O18P3S, charge -4; SMILES CCCCCCCCCCCCCCCCC(O)C(=O)SCCNC(=O)CCNC(=O)[C@H](O)C(C)(C)COP(=O)([O-])OP(=O)([O-])OC[C@H]1O[C@@H](n2cnc3c(N)ncnc32)[C@H](O)[C@@H]1OP(=O)([O-])[O-]
- sphinganine [sphinganine(1+)]: CHEBI:57817; formula C18H40NO2, charge 1; SMILES CCCCCCCCCCCCCCC[C@@H](O)[C@@H]([NH3+])CO
Right side:
- N-(2-hydroxyoctadecanoyl)-sphinganine [N-(2-hydroxyoctadecanoyl)sphinganine]: CHEBI:67034; formula C36H73NO4, charge 0; SMILES CCCCCCCCCCCCCCCCC(O)C(=O)N[C@@H](CO)[C@H](O)CCCCCCCCCCCCCCC
- CoA [coenzyme A(4−)]: CHEBI:57287; formula C21H32N7O16P3S, charge -4; SMILES CC(C)(COP(=O)([O-])OP(=O)([O-])OC[C@H]1O[C@@H](n2cnc3c(N)ncnc32)[C@H](O)[C@@H]1OP(=O)([O-])[O-])[C@@H](O)C(=O)NCCC(=O)NCCS
- H(+) [hydron]: CHEBI:15378; formula H, charge 1; SMILES [H+]
Reaction SMILES (left to right): CCCCCCCCCCCCCCCCC(O)C(=O)SCCNC(=O)CCNC(=O)[C@H](O)C(C)(C)COP(=O)([O-])OP(=O)([O-])OC[C@H]1O[C@@H](N2C=NC3=C2N=CN=C3N)[C@H](O)[C@@H]1OP(=O)([O-])[O-].CCCCCCCCCCCCCCC[C@@H](O)[C@@H]([NH3+])CO>>CCCCCCCCCCCCCCCCC(O)C(=O)N[C@@H](CO)[C@H](O)CCCCCCCCCCCCCCC.CC(C)(COP(=O)([O-])OP(=O)([O-])OC[C@H]1O[C@@H](N2C=NC3=C2N=CN=C3N)[C@H](O)[C@@H]1OP(=O)([O-])[O-])[C@@H](O)C(=O)NCCC(=O)NCCS.[H+]
Status: approved, chemically balanced.

Enzymes curated in Swiss-Prot (4 proteins, 2 organisms):
- Mus musculus (Mouse): Cers1, Ceramide synthase 1 (P27545; physiological direction left-to-right; experimental; PMID:18541923); Cers3, Ceramide synthase 3 (Q1A3B0; physiological direction left-to-right; experimental; PMID:18541923)
- Homo sapiens (Human): CERS1, Ceramide synthase 1 (P27544; physiological direction left-to-right; by similarity); CERS3, Ceramide synthase 3 (Q8IU89; physiological direction left-to-right; by similarity)

Literature: PMID:18541923

These participants make up RHEA:36615: 2-hydroxyoctadecanoyl-CoA + sphinganine = N-(2-hydroxyoctadecanoyl)-sphinganine + CoA + H(+)
Specific form of: a 2-hydroxy-fatty acyl-CoA + sphinganine = an N-(2-hydroxyacyl)-sphinganine + CoA + H(+) (RHEA:80859)
